Curated chemical-gene interactions, Comparative Toxicogenomics Database
Organism: organism not stated

Interactions in context:
- [CYP2S1 protein co-treated with Oxygen deficiency] results in increased reduction of the compound (PMID 23682735)
- [CYP2W1 protein co-treated with Oxygen deficiency] results in increased reduction of the compound (PMID 23682735)

Compound: AQ4N (MeSH C094428)
